Organism: Mus musculus

Ligands in cell-cell communication lists:
1. Gpr15lg (Protein GPR15LG): listed by ConnectomeDB2025, OmniPath ligrecextra; inferred from the human pair; PMID 25351403

Receptor: Susd2
Protein name: Sushi domain-containing protein 2